Automatic matches of the figure's words to Homo sapiens gene names (unchecked): EGF, NOTCH1, EGFR, CDC25C, ATM, ATR, CDK2, CDK1, MDM2, E2F1, PTEN
Automatic matches of the figure's words to Mus musculus gene names (unchecked): Egf, Notch1, Egfr, ras, Cdc25c, Atm, Atr, Cdk2, Cdk1, Mdm2, E2f1, Pten

Caption: Molecular targets of genistein (Gen) in cancer cell cycle. Although genistein activates the expression of ATM protein family and ATM-related (ATR), and further activates the checkpoint kinases Chk2 and Chk1, which in turn phosphorylate Cdc25C. However, genistein promotes cytoplasmic relocalization and or degradation of Cdc25C, which would prevent cyclin-dependent kinase 1 (Cdk1)/cyclin B from being dephosphorylated and cause G2 arrest. ATM may also modulate transcriptional regulation of cell cycle progression through modification the expression of p53 and Mdm2, or through activation of Chk2, which can further modulate p53, E2F1 expression, leading to an upregulation in the p21 expression that would inhibit Cdk2 activity. ATM also phosphorylates the p53 tumor suppressor though the induction of Cdk inhibitor p21Waf1/Cip1. Genistein also could inactivate phosphatidylinositol-3-kinase (PI3K)/serine/threonine kinase (Akt)/glycogen synthase kinase 3 (GSK3) signaling pathway, whether through the prevention of the phosphorylation of Act and upregulation of the prime time entertainment network (PTEN) expression. Genistein may also mediate cell cycle arrest by suppressing NF-κB-mediated activation of cyclin D1 expression.
Paper: Molecular Mechanisms of Action of Genistein in Cancer: Recent Advances. Hardeep Singh Tuli, et al. Front Pharmacol. 2019;10:1336. PMC6910185, F5
Pathway figure: Molecular targets of genistein (Gen) in cancer cell cycle
